ASK1
Arabidopsis thaliana, iPTMnet

Note: the organism is that of the substrates

Substrates (phosphorylation sites) (1):
- TTG1 (Transducin/WD40 repeat-like superfamily protein): S215 (RLIMS-P); PMID 29422671
